Regulon: EutR regulon
Species: Roseovarius nubinhibens ISM
Database: RegPrecise 3
Biological process: Ectoine utilization
Regulator family: GntR/MocR
Regulator locus tag: ISM_16300
Regulog: EutR - Rhodobacterales
Regulator type: Transcription factor
Size: 2 genes in 2 operons
Method: comparative genomics reconstruction; positions are relative to the first gene's start codon

Regulated operons:
- yjjS. Sites: ATTGTATC-(0)-AATACAAT at -164 (score 7.4); ATTGTATT-(1)-ATAACAAT at -108 (score 7.2); ATTGTATT-(0)-GGTACAAT at -36 (score 7.3). Genes: yjjS (ISM_16305): Uncharacterized conserved small protein.
- eutR. Sites: ATTGTACC-(0)-AATACAAT at -191 (score 7.3); ATTGTTAT-(1)-AATACAAT at -120 (score 7.2); ATTGTATT-(0)-GATACAAT at -63 (score 7.4). Genes: eutR (ISM_16300): Ectoine utilization regulator, GntR/MocR family.
